# hsa-miR-4752

Organism: Homo sapiens
Source: miRTarBase
Content: experimentally tested microRNA to target interactions; genes are those of the organism named

Weak evidence from HITS-CLIP, PMID 19536157 (4):
SAMD15, CDH7, GBP4, HEY2

Weak evidence from HITS-CLIP, PMID 23313552 (4):
- NT5DC3 (5'-nucleotidase domain containing 3)
- REPIN1 (replication initiator 1)
- SDHD (succinate dehydrogenase complex subunit D)
- TK1 (thymidine kinase 1)

Weak evidence from HITS-CLIP, PMID 23824327 (9):
C1orf116 CD55 CD86 GRN IREB2 NRXN1 PHF13 PLAG1 WDR26

Weak evidence from HITS-CLIP, PMID 27418678 (1):
- ST18 (ST18 C2H2C-type zinc finger transcription factor)

Weak evidence from PAR-CLIP, PMID 20371350 (15):
ANGPTL3, CFAP418, DNAJC10, EIF4E, LDHD, LPP, NREP, NUP188, PPIP5K2, PTAR1, SIGLEC14, SOD2, SULT1B1, TMEM236, ZNF83

Weak evidence from PAR-CLIP, PMID 21572407 (6):
CA8, SKI, PVR, AKAP11, TPRG1L, CBY1

Weak evidence from PAR-CLIP, PMID 22012620 (1):
TXLNG

Weak evidence from PAR-CLIP, PMID 22291592 (1):
RPP25L

Weak evidence from PAR-CLIP, PMID 23446348 (1):
ZNF772

Weak evidence from PAR-CLIP, PMID 23592263 (10):
- BCAT1 (branched chain amino acid transaminase 1)
- C8orf58 (chromosome 8 open reading frame 58)
- PLXND1 (plexin D1)
- BZW1 (basic leucine zipper and W2 domains 1)
- VPS28 (VPS28 subunit of ESCRT-I)
- TPM4 (tropomyosin 4)
- REST (RE1 silencing transcription factor)
- STOML3 (stomatin like 3)
- CREBRF (CREB3 regulatory factor)
- ZBTB35 (zinc finger and BTB domain containing 35)

Weak evidence from PAR-CLIP, PMID 24398324 (6):
DNTTIP2, INTU, MBD4, TMEM106B, ZC3H11A, ZNF106

Weak evidence from PAR-CLIP, PMID 26701625 (2):
HDGF, EIF4H

Weak evidence from PAR-CLIP, PMID 27292025 (2):
MYO18A, NACC1
